Operon: yktC->ykzC operon
Species: Bacillus subtilis 168
Database: SubtiWiki

Genes in order:
1. yktC (BSU_14670): nucleotidase
2. ykzC (BSU_14680): unknown

Sigma factor: sigB
